Reaction: CoA + O-1-Alk-1-enyl-2-acyl-sn-glycero-3-phosphoethanolamine = Acyl-CoA + 1-(1-Alkenyl)-sn-glycero-3-phosphoethanolamine
Not balanced or not checked.

The same reaction in each source database:
- KEGG: Acyl-CoA + 1-(1-Alkenyl)-sn-glycero-3-phosphoethanolamine <=> CoA + O-1-Alk-1-enyl-2-acyl-sn-glycero-3-phosphoethanolamine

Names: acyl-CoA:1-alkenylglycerophosphoethanolamine O-acyltransferase; 1-alkenylglycerophosphoethanolamine O-acyltransferase
EC numbers: 2.3.1.121 (1-alkenylglycerophosphoethanolamine O-acyltransferase)
Source identifiers: KEGG R04413
MetaNetX MNXR148716
